# Pcdhga4
Organism: Mus musculus
Protein name: Protocadherin gamma-A4

Ligands in cell-cell communication lists:
1. Pcdhga4 (Protocadherin gamma-A4): listed by CellChatDB v2, ConnectomeDB2025; PCDH signalling; cell-cell contact; PMID 35253643, 32694982, 25171406